One subsystem of RECON1, a genome-scale metabolic model of Homo sapiens: 5 reactions and 2 genes.

1. Glucose-1-phosphate thymidylyltransferase, EC 2.7.7.24
   DTTP + D-Glucose 1-phosphate + H+ -> DTDPglucose + Diphosphate  (cytosol)

2. DTDPglucose 4,6-dehydratase, EC 4.2.1.46
   DTDPglucose -> DTDP-4-dehydro-6-deoxy-D-glucose + H2O  (cytosol)
   Genes: TGDS

3. DTDP-4-dehydrorhamnose 3,5-epimerase, EC 5.1.3.13
   DTDP-4-dehydro-6-deoxy-D-glucose -> DTDP-4-dehydro-6-deoxy-L-mannose  (cytosol)

4. DTDP-4-dehydrorhamnose reductase, EC 1.1.1.133
   DTDP-4-dehydro-6-deoxy-L-mannose + H+ + NADPH -> DTDP-L-rhamnose + NADP+  (cytosol)

5. UDP-D-glucuronate decarboxylase, Golgi apparatus, EC 4.1.1.35
   H+ + UDP-D-glucuronate -> CO2 + UDP-D-xylose  (golgi apparatus)
   Genes: UXS1

Genes: TGDS, UXS1

Subsystem: Nucleotide Sugar Metabolism